Organism: Homo sapiens
Source: CellChatDB, category

Members (109):
1. ADORA1, ADORA2A, ADORA2B, ADORA3, ADRA1A, ADRA1B, ADRA1D, ADRA2A, ADRA2B, ADRA2C, ADRB1, ADRB2, ADRB3, AR, CHRM1, CHRM2, CHRM3, CHRM4, CHRM5, CHRNA7, CNR1, CNR2, CYSLTR1, CYSLTR2, DRD1, DRD2, DRD3, DRD4, DRD5, ESR1, ESR2, FPR2, GABBR1, GABBR2, GLRA2, GPER1, GPR55, GRIA1, GRIA2, GRIA3, GRIA4, GRID2, GRIK1, GRIK2, GRIK3, GRM1, GRM2, GRM3, GRM4, GRM5
2. GRM6, GRM7, GRM8, HRH1, HRH2, HRH3, HRH4, HTR1A, HTR1B, HTR1D, HTR1E, HTR1F, HTR2A, HTR2B, HTR2C, HTR3A, HTR3B, HTR3C, HTR3D, HTR3E, HTR4, HTR5A, HTR6, HTR7, LTB4R, LTB4R2, MTNR1A, MTNR1B, NR1H2, NR1H3, NR1H4, NR1I2, NR3C1, NR3C2, OPRD1, OPRK1, OPRL1, OPRM1, PGR, PNOC, PPARA, PPARD, PPARG, PTGDR, PTGDR2, PTGER1, PTGER2, PTGER3, PTGER4, PTGFR
3. PTGIR, RORA, RORB, RORC, TBXA2R, THRA, THRB, TSHR, VDR

Category: Non-protein Signaling